Akap5, Kcnq2, Kcnq3, Nfatc1, Nfatc2 mouse PMID:23259949
Organism: Mus musculus
Type: Gene Ontology causal activity model

Steps, upstream to downstream:
1. activity of Akap5 [PMID 23259949]
   occurs in: hippocampus [PMID 23259949]
   is causally upstream of or within cellular response to xenobiotic stimulus [PMID 23259949]
2. activity of Kcnq2 [PMID 23259949]
   occurs in: hippocampus [PMID 23259949]
   is causally upstream of or within cellular response to xenobiotic stimulus [PMID 23259949]
3. activity of Kcnq3 [PMID 23259949]
   occurs in: hippocampus [PMID 23259949]
   is causally upstream of or within cellular response to xenobiotic stimulus [PMID 23259949]
4. activity of Akap5 [PMID 23259949]
   occurs in: hippocampus [PMID 23259949]
   is causally upstream of or within step 5 (gene expression) [PMID 23259949]
5. gene expression
   input: Kcnq2 [PMID 23259949]
6. activity of Akap5 [PMID 23259949]
   occurs in: hippocampus [PMID 23259949]
   is causally upstream of or within step 7 (gene expression) [PMID 23259949]
7. gene expression
   input: Kcnq3 [PMID 23259949]
8. activity of Kcnq2 [PMID 23259949]
   is causally upstream of or within cellular response to calcium ion [PMID 23259949]
9. activity of Kcnq3 [PMID 23259949]
   is causally upstream of or within cellular response to calcium ion [PMID 23259949]
10. activity of Akap5 [PMID 23259949]
   is causally upstream of or within cellular response to calcium ion [PMID 23259949]
11. activity of Nfatc1 [PMID 23259949]
   is causally upstream of or within gene expression [PMID 23259949]
12. activity of Nfatc2 [PMID 23259949]
   is causally upstream of or within gene expression [PMID 23259949]
13. activity of Nfatc1 [PMID 23259949]
   is causally upstream of or within cellular response to calcium ion [PMID 23259949]
14. activity of Nfatc2 [PMID 23259949]
   is causally upstream of or within cellular response to calcium ion [PMID 23259949]
15. activity of Nfatc1 [PMID 23259949]
   occurs in: cytoplasm [PMID 23259949]
16. activity of Nfatc1 [PMID 23259949]
   occurs in: nucleus [PMID 23259949]
17. activity of Nfatc2 [PMID 23259949]
   occurs in: cytoplasm [PMID 23259949]
18. activity of Nfatc2 [PMID 23259949]
   occurs in: nucleus [PMID 23259949]

Gene products: Akap5, Kcnq2, Kcnq3, Nfatc1, Nfatc2